2-(4-morpholinyl)-8-phenyl-4H-1-benzopyran-4-one
Sus scrofa, Comparative Toxicogenomics Database, MeSH C085911

2-(4-morpholinyl)-8-phenyl-4H-1-benzopyran-4-one results in decreased expression of mRNA:
- CCL2 (PMID 23380242)

Interactions in context:
- 2-(4-morpholinyl)-8-phenyl-4H-1-benzopyran-4-one affects the reaction [etoxazole affects the phosphorylation of AKT1 protein] (PMID 31744678)
- 2-(4-morpholinyl)-8-phenyl-4H-1-benzopyran-4-one inhibits the reaction [sodium arsenite results in increased phosphorylation of AKT1 protein] (PMID 16239170)
- 2-(4-morpholinyl)-8-phenyl-4H-1-benzopyran-4-one inhibits the reaction [titanium dioxide results in increased expression of CCL2 mRNA] (PMID 23380242)
- [2-(4-morpholinyl)-8-phenyl-4H-1-benzopyran-4-one co-treated with etoxazole] results in increased phosphorylation of MAPK1 protein (PMID 31744678)
- [2-(4-morpholinyl)-8-phenyl-4H-1-benzopyran-4-one co-treated with etoxazole] results in increased phosphorylation of MAPK3 protein (PMID 31744678)
- 2-(4-morpholinyl)-8-phenyl-4H-1-benzopyran-4-one affects the reaction [etoxazole results in increased phosphorylation of MAPK8 protein] (PMID 31744678)
- 2-(4-morpholinyl)-8-phenyl-4H-1-benzopyran-4-one inhibits the reaction [sodium arsenite results in increased phosphorylation of NOS3 protein] (PMID 16239170)
- 2-(4-morpholinyl)-8-phenyl-4H-1-benzopyran-4-one affects the reaction [etoxazole affects the phosphorylation of RPS6 protein] (PMID 31744678)
- 2-(4-morpholinyl)-8-phenyl-4H-1-benzopyran-4-one affects the reaction [etoxazole affects the phosphorylation of RPS6KB1 protein] (PMID 31744678)
- 2-(4-morpholinyl)-8-phenyl-4H-1-benzopyran-4-one inhibits the reaction [titanium dioxide results in increased expression of VCAM1 mRNA] (PMID 23380242)

Effects on cell and tissue processes:
- 2-(4-morpholinyl)-8-phenyl-4H-1-benzopyran-4-one inhibits the reaction [Ouabain results in decreased viral life cycle], in Testis, Fibroblasts, Cell Line (PMID 30053394)
- 2-(4-morpholinyl)-8-phenyl-4H-1-benzopyran-4-one results in decreased viral life cycle, in Testis, Fibroblasts, Cell Line (PMID 30053394)
- 2-(4-morpholinyl)-8-phenyl-4H-1-benzopyran-4-one inhibits the reaction [Ouabain results in decreased viral translation], in Testis, Fibroblasts, Cell Line (PMID 30053394)
